Pathway: dTTP biosynthesis
Organism: Mycobacterium phage L5 (Mycobacteriophage L5)

Class: Pyrimidine metabolism

Member: Probable flavin-dependent thymidylate synthase, gene 48, UniProt Q05259, EC 2.1.1.148
  dUMP + (6R)-5,10-methylene-5,6,7,8-tetrahydrofolate + NADPH + H(+) = dTMP + (6S)-5,6,7,8-tetrahydrofolate + NADP(+) [RHEA:29043]
  Cofactors: FAD
  Evidence for the pathway: by similarity
